A KEGG ortholog group

[Functional classification]
  KEGG Orthology (KO) > Brite Hierarchies > Protein families: signaling and cellular processes > Transporters
  Transporters > Other transporters > Electrochemical potential-driven transporters

The ortholog described above: small multidrug resistance pump
KEGG ortholog K03297
Symbol: emrE, qac, mmr, smr

[Genes in model organisms]
  Escherichia coli K-12 MG1655: emrE
  Bacillus subtilis subsp. subtilis 168: yvaE
  Mycobacterium tuberculosis H37Rv: mmr
  Pseudomonas aeruginosa PAO1: PA4990

[Cross-references]
  COG: COG2076
  TC: 2.A.7.1

[References]
  Rotem D and Schuldiner S. EmrE, a multidrug transporter from Escherichia coli, transports monovalent and divalent substrates with the same stoichiometry. J Biol Chem 279:48787-93 (2004) doi:10.1074/jbc.M408187200
  Fuentes DE et al. The product of the qacC gene of Staphylococcus epidermidis CH mediates resistance to beta-lactam antibiotics in gram-positive and gram-negative bacteria. Res Microbiol 156:472-7 (2005) doi:10.1016/j.resmic.2005.01.002
  Li XZ et al. Efflux pump-mediated intrinsic drug resistance in Mycobacterium smegmatis. Antimicrob Agents Chemother 48:2415-23 (2004) doi:10.1128/AAC.48.7.2415-2423.2004
  Ninio S and Schuldiner S. Characterization of an archaeal multidrug transporter with a unique amino acid composition. J Biol Chem 278:12000-5 (2003) doi:10.1074/jbc.M213119200
  Srinivasan VB et al. Role of AbeS, a novel efflux pump of the SMR family of transporters, in resistance to antimicrobial agents in Acinetobacter baumannii. Antimicrob Agents Chemother 53:5312-6 (2009) doi:10.1128/AAC.00748-09
